Exchange/demand reaction in Acetobacter tropicalis
Subsystem of Ankrah2021 - Genome scale metabolic model of Drosophila gut microbe Acetobacter tropicalis (BioModels MODEL2002040004), a genome-scale metabolic model of Acetobacter tropicalis. It holds 3 reactions and 9 genes.

reaction | equation | compartment | EC | gene rule | PMID
rtranscription | → RNA transcription | cytoplasm | 2.7.7.6 | AtDm6_0452 and AtDm6_0395 and AtDm6_0702 and and and AtDm6_2397 and AtDm6_0426 and AtDm6_1857 and and and AtDm6_0720 and AtDm6_0468 and AtDm6_0396 | -
Boundary reactions, cytoplasm, enters the system: Protein biosynthesis; DNA replication.